YPR027C (SGD:S000006231)
Organism: Saccharomyces cerevisiae S288C
Type: Gene Ontology causal activity model

Annotated activities:
- YPR027C has no recorded molecular function [no data found: GO_REF:0000015]
- YPR027C has no recorded biological process [no data found: GO_REF:0000015]
Other statements:
- YPR027C (located in endoplasmic reticulum) [high throughput direct assay: PMID 26928762]